# ATP-dependent Clp protease ATP-binding subunit ClpX
KEGG ortholog K03544
Symbol: clpX, CLPX

## Pathways
Cell cycle - Caulobacter (map04112)

## Diseases
Erythropoietic porphyria (H00201)
Porphyria (H01763)

## Functional classification
KEGG Orthology (KO) > Brite Hierarchies > Protein families: genetic information processing > Chaperones and folding catalysts
Chaperones and folding catalysts > Heat shock proteins > HSP100

## Genes in model organisms
Homo sapiens (human): CLPX
Mus musculus (house mouse): Clpx
Drosophila melanogaster (fruit fly): ClpX
Caenorhabditis elegans (nematode): D2030.2, K07A3.3
Saccharomyces cerevisiae (budding yeast): MCX1
Arabidopsis thaliana (thale cress): AT1G33360, AT5G49840, CLPX
Escherichia coli K-12 MG1655: clpX
Bacillus subtilis subsp. subtilis 168: clpX
Rattus norvegicus (rat): Clpx
Danio rerio (zebrafish): clpxb, clpxa
Oryza sativa japonica (Japanese rice): 4324891, 4329067, 4329696, 4339429
Mycobacterium tuberculosis H37Rv: clpX
Pseudomonas aeruginosa PAO1: clpX
Synechocystis sp. PCC 6803: clpX

## Cross-references
COG: COG1219

## References
Santagata S et al. Molecular cloning and characterization of a mouse homolog of bacterial ClpX, a novel mammalian class II member of the Hsp100/Clp chaperone family. J Biol Chem 274:16311-9 (1999) doi:10.1074/jbc.274.23.16311
Jenal U. The role of proteolysis in the Caulobacter crescentus cell cycle and development. Res Microbiol 160:687-95 (2009) PMID:19781638 [Caulobacter]
